Proposed mechanism through which EV71-induced cytosolic Ca2+ elevation affects the virus life cycle through SOCE activation and mitochondrial Ca2+ influx
Activation of store-operated calcium entry and mitochondrial respiration by enterovirus 71 is essential for efficient virus replication. Bang-Yan Hsu, et al. mBio. 2025 Aug;16(8). PMC12345184, F11

Proposed mechanism through which EV71-induced cytosolic Ca2+ elevation affects the virus life cycle through SOCE activation and mitochondrial Ca2+ influx. EV71 2B caused ER Ca2+ depletion, resulting in SOCE activation. At 6 h p.i., cytosolic Ca2+ levels increased, causing a moderate elevation in mitochondrial Ca2+ and subsequent increases in mitochondrial electron transport chain complex (I through IV) activity and ATP generation for viral replication. At 12 h p.i., overloading of mitochondrial Ca2+ promoted viral release through apoptotic cell death triggered by the intrinsic apoptosis pathway. AnCoA4 and RR reduced the levels of cytosolic Ca2+ and mitochondrial Ca2+, reducing viral replication and virus release, respectively. Oligomycin targets the mitochondrial complex V (ATP synthase), leading to inhibition of viral replication. RR = ruthenium red. MCU = mitochondrial Ca2+ uniporter

Candidate Homo sapiens genes, from OCR of the figure and alias matching: ORAI1, STIM1, MCU
Candidate Mus musculus genes, from OCR of the figure and alias matching: Orai1, Stim1, Mcu
